Ortholog: alpha-muurolene/germacrene-A/gamma-muurolene/(+)-delta-cadinol synthase
KEGG ortholog K21927
Symbol: COP3
EC: 4.2.3.125, 4.2.3.23, 4.2.3.126, 4.2.3.212

## Reactions catalysed
* trans,trans-Farnesyl diphosphate <=> (+)-Germacrene A + Diphosphate (R07649)

## Pathways
* Sesquiterpenoid and triterpenoid biosynthesis (map00909)
* Biosynthesis of secondary metabolites (map01110)

## Functional classification
* Enzymes > 4. Lyases > 4.2  Carbon-oxygen lyases > 4.2.3  Acting on phosphates > 4.2.3.23  germacrene-A synthase
* Enzymes > 4. Lyases > 4.2  Carbon-oxygen lyases > 4.2.3  Acting on phosphates > 4.2.3.125  alpha-muurolene synthase
* Enzymes > 4. Lyases > 4.2  Carbon-oxygen lyases > 4.2.3  Acting on phosphates > 4.2.3.126  gamma-muurolene synthase

## Cross-references
* RN: R07649
* GO: 0034005

## References
* Lopez-Gallego F et al. Selectivity of fungal sesquiterpene synthases: role of the active site's H-1 alpha loop in catalysis. Appl Environ Microbiol 76:7723-33 (2010) doi:10.1128/AEM.01811-10
